KLHDC2: innate immunity interactions
Curated in InnateDB. Organism: Homo sapiens.

- CUL2 physically associates with KLHDC2 (physical association). anti tag coimmunoprecipitation, epithelial cell, embryonic kidney cell line, PMID 21145461